# glutamate---[amino group carrier protein] ligase
KEGG ortholog K19412
Symbol: argX
EC: 6.3.2.60

[Reactions catalysed]
L-Glutamate + alpha-Aminoadipate carrier protein LysW + ATP <=> LysW-L-glutamate + ADP + Orthophosphate (R10929)

[Pathways]
Arginine biosynthesis (map00220)
Metabolic pathways (map01100)
2-Oxocarboxylic acid metabolism (map01210)
Biosynthesis of amino acids (map01230)

[Modules]
Ornithine biosynthesis, mediated by LysW, glutamate => ornithine (M00763)

[Functional classification]
Enzymes > 6. Ligases > 6.3  Forming carbon-nitrogen bonds > 6.3.2  Acid-D-amino-acid ligases (peptide synthases) > 6.3.2.60  glutamate---[amino group carrier protein] ligase

[Cross-references]
COG: COG0189

[References]
Ouchi T et al. Lysine and arginine biosyntheses mediated by a common carrier protein in Sulfolobus. Nat Chem Biol 9:277-83 (2013) doi:10.1038/nchembio.1200
Wu Y et al. Dissecting the Arginine and Lysine Biosynthetic Pathways and Their Relationship in Haloarchaeon Natrinema gari J7-2 via Endogenous CRISPR-Cas System-Based Genome  Editing. Microbiol Spectr e0028823 (2023) doi:10.1128/spectrum.00288-23
